Organism: Homo sapiens

Regulation collected from pathway and interaction resources:
1. HSP90B1 (Endoplasmin) acts on [this gene product] [CellTalkDB, Fantom5, HPRD, iTALK; PMID 32196115, 12167617]
2. HP (Haptoglobin) acts on [this gene product] [CellTalkDB, EMBRACE, Fantom5, STRING, iTALK; PMID 32196115]
3. TG (Thyroglobulin) acts on [this gene product] [CellTalkDB, EMBRACE, Fantom5, HPRD, KEGG, Ramilowski2015, connectomeDB2020, iTALK; PMID 12477859]
4. Signalling regulators without a cited paper, each acts on [this gene product]: HPR [EMBRACE]
5. Binding partners, no direction known: CERS2 [HINT, HPRD, IntAct, Lit-BM-17, SPIKE; PMID 11543633, 21988832, 17145710]

Intercellular roles and location: cell surface, extracellular, intracellular, plasma membrane, plasma membrane transmembrane, receptor, secreted, transmembrane

Target: ASGR1
Identifier: P07306
Protein name: Asialoglycoprotein receptor 1